Caption: Metabolic map for interrogating the connectivity of mRNAs, metabolites, lipids, and reaction fluxes based on the genome-scale model iIN800. This network contains gene (enzyme)-reaction, metabolite/lipid-reaction, and lipid distribution edges (see node type and edge key). Measurement ratios can be visualized with log2-fold changes (see node color key; here, shown for aerobic vs. anaerobic conditions) and gray indicates the lack of a measurement for that node. Individual pathway networks (e.g., phospholipid biosynthesis, sterol biosynthesis, and amino acid biosynthesis) are highlighted. Findings for individual pathways are discussed in the text.
Paper: Mapping Condition-Dependent Regulation of Lipid Metabolism in Saccharomyces cerevisiae. Michael C. Jewett, et al. G3 (Bethesda). 2013 Nov;3(11):1979-1995. PMC3815060, F3
Pathway figure: Metabolic map for interrogating the connectivity of mRNAs, metabolites, lipids, and reaction fluxes based on the genome-scale model iIN800
